MNXR143089: Xylotriose exchange

Reaction: Xylotriose (MNXM1106798) [side 1] = Xylotriose (MNXM1106798) [side 2]
Mass and charge balanced. Transport between compartments.
Compounds:
- Xylotriose (MNXM1106798; biggM:xyl3)

The same reaction in each source database:
- BiGG EX_xyl3_e (Xylotriose exchange): Xylotriose [model boundary] = Xylotriose [extracellular]
